C8y-C8y:N1a+*-*+O1a:N5x+N5x-N5x+N5x
KEGG reaction class RC01427 (atom-type changes at the reaction centre, the different atoms and the matched atoms)

[Substrate-product pairs]
  Cyanuric acid / Ammelide
  Deisopropylhydroxyatrazine / N-Ethylammelide
  Deisopropyldeethylatrazine / 2-Chloro-4-hydroxy-6-amino-1,3,5-triazine
  Ammeline / Ammelide
  Ammeline / Melamine
  Cyromazine / N-Cyclopropylammeline
  N-Cyclopropylammeline / N-Cyclopropylammelide

[Reactions]
  Deisopropyldeethylatrazine + H2O <=> 2-Chloro-4-hydroxy-6-amino-1,3,5-triazine + Ammonia (R05569)
  Deisopropylhydroxyatrazine + H2O <=> N-Ethylammelide + Ammonia (R05574)
  Ammelide + H2O <=> Cyanuric acid + Ammonia (R06967)
  Melamine + H2O <=> Ammeline + Ammonia (R06968)
  Ammeline + H2O <=> Ammelide + Ammonia (R06969)
  Cyromazine + H2O <=> N-Cyclopropylammeline + Ammonia (R06970)
  N-Cyclopropylammeline + H2O <=> N-Cyclopropylammelide + Ammonia (R06971)

[Pathways]
  Atrazine degradation (rn00791)
  Microbial metabolism in diverse environments (rn01120)

[Orthologs]
  atrazine chlorohydrolase [EC:3.8.1.8] (K05394)
  N-isopropylammelide isopropylaminohydrolase [EC:3.5.4.42] (K08710)
  melamine deaminase [EC:3.5.4.45] (K21593)
